Curated chemical-gene interactions, Comparative Toxicogenomics Database (part 1 of 50)
Organism: Mus musculus

The compound results in increased expression of mRNA:
- A2m, Adh7, Afp, Aif1, Akap12, Alas1, Anxa2, Apoa4, Aqp1, Arhgdib, Armcx2, Arrb1, Asns, Atp11a, B3galt1, Basp1, Bax, C1qa, C1qb, C1qc, Capg, Ccl6, Cd38, Cd44, Cd48, Cd52, Cd55, Cd5l, Cd68, Cd84, Cfp, Chsy1, Clec1b, Clec4a3, Clec7a, Cmtm3, Col4a1, Col4a2, Coro1a, Cpb2, Cpne8, Crybb3, Cstb, Ctbs, Ctla2b, Ctsc, Ctss, Cyb561, Cyba, Cyp17a1, Dnajc12, Dram1, Ecscr, Eid1, Ero1a, Etfbkmt, Eva1b, Ezr, Faap20, Fam43a, Fcer1g, Fgl1, Filip1l, Fyb1, Gas6, Gdf10, Gimap4, Gimap8, Grn, Gsn, Gzma, H1f2, Hbb-b2, Hck, Hexb, Ifi27l2a, Ifitm6, Irgm2, Isyna1, Itih3, Kctd12, Kctd17, Laptm5, Lbp, Lgals1, Lgals3bp, Lgmn, Lhfpl6, Lpgat1, Ly6a, Ly6e, Lyve1, Mcm6, Mmrn2, Moxd1, Mpeg1, Ms4a4d, Ms4a6c, Ms4a6d, Msn, Mterf2, Mtrr, Mvp, Ncf2, Niban2, Nid1, Nlrp12, Nnmt, Nrros, Nucb2, Orm1, P2ry6, Parp12, Pdgfrb, Pdzrn3, Pgm3, Phlda1, Pkm, Pla2g7, Plaat3, Plac8, Plgrkt, Plvap, Plxnd1, Pmaip1, Plpp1, Ppic, Prg4, Procr, Pros1, Psmb10, Psmb9, Ptprc, Qsox1, Rab8b, Rad51b, Rbp1, Rcn1, Reg3a, Reg3b, Reg3g, Rgs1, Rnf135, Rpap3, Rras, S100a6, S100a9, Scand1, Scara5, Sdf2l1 (PMID 27339419)
- Sdsl, Serpina10, Serpina3g, Serpina3k, Serpinb6a, Serpinh1, Sh3bgrl3, Slc11a1, Slc13a3, Slc25a4, Slc25a40, Slc3a1, Slc43a3, Slfn4, Sparc, Spic, Spink1, Spp1, Srgn, Stab1, Sult1e1, Tgfbi, Tgm1, Tgm2, Them7, Tifa, Tlr1, Tmem176a, Tmem176b, Tmem184c, Tns2, Treml4, Tyrobp, Vim, Wfdc17, Wfdc2, Zbp1, Zfp809 (PMID 27339419)
- Abcg1, Abl1, Adrb2, Ajuba, ALPP, Btg2, Cdc25a, Cdk11b, Cdkn1c, Cdkn2d, Chrna1, Cited2, Cobl, Col10a1, Crhr1, Crp, Cux2, Dffb, Dmc1, Dsc2, E2f3, Edn3, Ephb2, Esr1, F2rl3, Faah, Fancc, Fasl, Fgf9, Fgr, Fmn1, Fos, Fosb, Foxl1, Fxn, Fzd9, Gabra1, Gabrb2, Gadd45a, Galr1, Gdi1, Hap1, Hgf, Hmox2, Htr2c, Htr7, Htt, Ifngr2, Itga7, Kcnh1, Kcnj12, Kitl, Kl, Klf1, Klkb1, Krt4, Ldb2, Ldlr, Lep, Lta, Map3k7, Marcksl1, Mc5r, Mybl2, Myf6, Ncam2, Nefm, Ngf, Nkx3-2, Nkx6-2, Notch3, Ocln, Pax8, Pbx2, Pde1c, Pdyn, Phgdh, Plcg1, Pml, Pnoc, Pola1, Ppef2, Prkacb, Prtn3, Psen1, Ptch1, Ptgfr, Rad51, Rarb, Rxrb, Sema3b, Sema5a, Serpinb2, Serpini1, Sfrp2, Slc1a5, Slc1a6, Smarcb1, Socs1, Socs2, Sox13, Srpk2, Syt3, Thpo, Tnfrsf8, Tsc2, Tsg101, Ttr, Tub, Tubb4a, Twist2, Vegfa, Vtn, Wnt5b, Wsb1, Zfpm1 (PMID 12057914)
- Acod1, Adgre5, Ampd3, Aoah, Bcl2a1b, Bcl2a1d, Bcl3, Casp4, Cd274, Cdk9, Clec12a, Cmpk2, Cyria, Dcbld2, Dusp2, Ehd1, Gch1, Gpr84, Helz2, Hp, Icosl, Ier3, Ifi203, Ifi204, Ifit1, Ifit2, Igsf6, Ikbke, Irak3, Irf9, Itga5, Kdm4a, Lacc1, Lgals9, Lilrb4a, Lrg1, Lrrc25, Mfap3l, Mir146, Mir221, Nfkbie, Nfkbiz, Nod2, Ntng2, Oas3, Oasl1, Oasl2, Parp14, Pdgfb, Peli1, Pik3r5, Pilra, Pilrb2, Pim1, Pin4, Pstpip2, Rab11fip1, Ralgds, Rapgef2, Rasa4, Rhbdf2, Rtp4, Slc7a11, Slpi, Snx20, Spata13, Src, Tacc1, Tagap, Tnfaip2, Tnip1, Tnip3, Trim13, Trim30a, Ubn2, Zc3h12c (PMID 25890327)
- Adora3, Casp1, Ccnb1, Cd40, Cd40lg, Cflar, Egr1, Fas, Foxg1, Gabpb1, Hmgn1, Icam1, Il15, Irf1, Irf2, Itgb2, Klf3, Laptm4a, Mafb, Mafk, Map2k1, Mdm2, Nfkb1, Nfkbia, Nfkbib, Nr3c1, Nras, Pdcd1, Plaur, Pou4f2, Rbl1, Rbl2, Rel, Rfc1, Smad2, Sox17, Stat1, Stat3, Stat5a, Syk, Tbp, Tfrc, Thbd, Tnfrsf1a, Tnfrsf1b, Tnfsf10, Top1, Top2a, Zfhx3, Zfp36, Zfp36l1 (PMID 10975854)
- Angptl4, Bcas2, Birc3, Bst2, Calhm6, Ccr7, Ccrl2, Cebpd, Ear1, Gbp7, Ifi202b, Ifi35, Ifi44, Ifih1, Ifit3, Iigp1, Isg15, Klf2, Megf11, Mmp13, Mx1, Oas1a, Oas2, Oasl2, Phf11d, Psmb8, Rsad2, Samhd1, Slc10a6, Slc16a11, Slfn2, Tap2, Tor3a, Trex1, Ubd, Usp18 (PMID 22687549)
- Apbb1, Aplp1, App, C1ql3, C1qtnf4, Ctsd, Dnajb1, Dnajb4, Fgf1, Gmfb, Hsp90ab1, Hspb1, Hspb8, Hyou1, Il6st, Jak1, Mapk8ip3, Mmd, Osmr, Otub1, Socs5, Tapbp (PMID 15919760)
- C3, Cd109, Cdkn1a, Col6a1, Col6a2, Cp, Dbp, Esm1, Fblim1, Hoxa9, Itih4, Lcn2, Lrp1, Mylk, Nfix, Rcan2, Saa3, Selenop, Serping1, Smoc1, Stfa3, Tns1 (PMID 16977382)
- Cx3cl1, Cxcl16, Ets2, Foxp4, Ifi205, Igf2bp1, Il10ra, Il13ra1, Il15ra, Il18bp, Il2rg, Isg20, Junb, Jund, Klf6, Klf7, Nfkbid, Oas1b, Oas1g, Tnfrsf14, Tnfsf9 (PMID 26582142)
- C4bp, Cfb, Clec2d, Dhx58, Eif2ak2, Fcgr1, Ifna2, Ifna9, Irf3, Irf7, Irgm1, Klrk1, Malt1, Mbl2, Mx2, Nod1, Rigi, Tirap, Tlr3 (PMID 24056979)
- Als2, Cat, Ctsb, Gab1, Gclm, Gpx3, Hif1a, Idh1, Mtf1, Ppp1r15b, Prdx1, Prnp, Psmb5, Sod2, Srxn1, Txnrd2, Xpa (PMID 19339665)
- Apcs, Ifi47, Igtp, Il18, Il1rap, Il6ra, Lifr, Mt2, Orm2, Orm3, Pla1a, Saa2, Saa4, Stat2, Steap4 (PMID 17321000)
- Actl6b, Atp2a2, Ccl8, Ccnd2, Cd69, Cntnap1, Lingo1, Lrrc17, Pkia, Rasgrp1, Traf1, Uba7, Ube2a, USP9 (PMID 22185406)
- Adora2b, Cish, Clec4d, Clec4e, Clec4n, Ddt, Fcgr2b, Gbp2b, Gbp2, Gbp3, S100a8 (PMID 21461237)
- Csf3, Gja1, Mapk3, Nfkb2, Relb, Ripk2, Slc20a1, Tnfaip3 (PMID 20423518)
- Csta2, Csta3, Cstdc4, Cstdc5, Cstdc6, Il21, Ly6i, Stfa2 (PMID 30942577)
- Ccl11, Ccl2, Ccl3, Ccl4, Cxcl10, Cxcl2, Hcar2 (PMID 10027076)
- Ccl7, Cd80, Il2ra, Map3k8, Msr1, Serpine1, Timp1 (PMID 22169119)
- Alox5, Mst1r, Ptges, Sod1, Trem1, Trem2 (PMID 20453108)
- Anxa5, Bcl2l1, Casp8, Fmo4, Mif, Pcna (PMID 23107598)
- Atox1, Atp7a, Ccs, Cox17, Slc31a1, Slc31a2 (PMID 22369063)
- Cd14, Csf1, Ifng, Il1b, Marco (PMID 10223745)
- Mapk1, Mapk9, Mlkl, Ripk1, Ripk3 (PMID 35833596)
- Nlrc4, Nlrp1a, Nlrp3, Panx1, Pycard (PMID 22147977)
- Acp5, Csf1r, Ctsk, Tnfrsf11a (PMID 22067001)
- Blvrb, Ccl20, Cxcl5, Ifi27 (PMID 21356202)
- Ccl12, Ccl19, Ccl22, Tlr4 (PMID 15665042)
- CCL18, Cxcl3, Il22, Sra1 (PMID 23999131)
- Cd86, Chil3, Il4ra, Socs3 (PMID 22024136)
- Col1a1, Col3a1, Mmp2, Postn (PMID 23585870)
- Ifnb1, Ltb, Tgfb1, Tgfb3 (PMID 14644621)
- Irak1, Irak2, Map3k1, Mapk14 (PMID 25843059)
- Ccnd1, Foxm1, Selp (PMID 22135065)
- Ido2, Tgfb2, Tnfsf13 (PMID 21131560)
- Mgl2, Mmp10, Retnla (PMID 29471534)
- Slc30a1, Slc30a4, Slc30a6 (PMID 17126599)
- Abcc8, Fth1 (PMID 27246103)
- Adcy5, Akt1 (PMID 21212295)
- Ahr, Cyp1a1 (PMID 24302727)
- Bnip3, Cxcl15 (PMID 21307008)
- Cd36, Fasn (PMID 21689150)
- Cxcl13, Cxcl9 (PMID 19136613)
- Dusp1, Dusp4 (PMID 16880258)
- Edn1, Hmox1 (PMID 21355878)
- Fbxo32, Trim63 (PMID 17131360)
- Fpr2, Fpr3 (PMID 21831303)
- Gsdmd, Nek7 (PMID 38969277)
- Igk, Jchain (PMID 14600275)
- Il10, Il1rn (PMID 16002565)
- Il12a, Il12b (PMID 10415056)
- Il1a, Il1r1 (PMID 15371095)
- Lpar1, Lpar2 (PMID 21821728)
- Lyz2, Trp53 (PMID 18550754)
- Mir150, Mir205 (PMID 22110677)
- Mir669n, Senp6 (PMID 26807181)
- Myd88, Traf6 (PMID 18306459)
- Nos2, Tnf (PMID 10086329)
- Nppb, Pdk4 (PMID 21873422)
- Pecam1, Vcam1 (PMID 21300114)
- Pla2g2a, Pla2g4a (PMID 29248447)
- Sftpa1, Sftpd (PMID 21724861)
- Abcc1 (PMID 19894120)
- Abcg2 (PMID 32916274)
- Adam17 (PMID 33298044)
- Adgre1 (PMID 24162184)
- Adipoq (PMID 17641834)
- Arg1 (PMID 21977998)
- Arg2 (PMID 32339640)
- B4galt1 (PMID 19540263)
- Bach2 (PMID 21296099)
- Bdkrb1 (PMID 29775649)
- Brd2 (PMID 26349765)
- C3ar1 (PMID 12604170)
- Ccl5 (PMID 19133137)
- Ccl9 (PMID 22225513)
- Cd83 (PMID 33049506)
- Cdc42 (PMID 33157413)
- Cdkn1b (PMID 12883080)
- Cebpb (PMID 34952004)
- Cebpg (PMID 17316017)
- Csf2 (PMID 15712326)
- Cxcl1 (PMID 12963494)
- Cxcr2 (PMID 21607289)
- Cybb (PMID 15795323)
- Fabp4 (PMID 15705927)
- Fasl (PMID 9657385)
- Fcgr3 (PMID 31270303)
- Foxp3 (PMID 25896969)
- Gsr (PMID 37510359)
- Gstp1 (PMID 16023107)
- Hamp (PMID 11113132)
- Hmgb1 (PMID 21288974)
- Hnrnpm (PMID 14597422)
- Hsd11b1 (PMID 16847310)
- Ido1 (PMID 33038329)
- Igh (PMID 12628580)
- Igha (PMID 14718603)
- Igh-VS107 (PMID 15212819)
- IL12 (PMID 38664950)
- Il17a (PMID 21677146)
- Il2 (PMID 29128401)
- Il23a (PMID 17464197)
- Il27 (PMID 19426678)
- Il6 (PMID 10344227)
- Irf8 (PMID 11123339)
- Itgal (PMID 10198263)
- Jun (PMID 12051995)
- Lif (PMID 14678569)
- Lrrk2 (PMID 30720180)
- Ly6g (PMID 37182445)
- Mir1224 (PMID 21320120)
- Mir155 (PMID 20579867)
- Mir483 (PMID 32062619)
- Mir99b (PMID 33109608)
- Mmp12 (PMID 25106431)
- Mmp9 (PMID 15557194)
- Mpo (PMID 30633930)
- Mt1 (PMID 10762093)
- Mtor (PMID 34978009)
- Neat1 (PMID 34687491)
- Nfat5 (PMID 23867654)
- Nfatc1 (PMID 30048646)
- Nox1 (PMID 19293636)
- Nox4 (PMID 27568862)
- Pcsk9 (PMID 18638454)
- Pde4b (PMID 20384571)
- Pf4 (PMID 21979172)
- Pfkfb3 (PMID 30776389)
- Plscr1 (PMID 17590392)
- Ppard (PMID 27427494)
- Prdm1 (PMID 19237549)
- Ptges2 (PMID 31121907)
- Ptgs2 (PMID 11094054)
- Rela (PMID 20737476)
- Rora (PMID 28698385)
- Saa1 (PMID 15944321)
- Sele (PMID 8566054)
- Serpine2 (PMID 26962056)
- Sesn2 (PMID 25637945)
- Slc11a2 (PMID 11054110)
- Slc39a14 (PMID 15863613)
- Slc6a12 (PMID 22053950)
- Slc7a2 (PMID 23415871)
- Sphk1 (PMID 38218310)
- Sqstm1 (PMID 35099110)
- Tac1 (PMID 21294877)
- Ticam1 (PMID 20972769)
- Tlr2 (PMID 12888452)
- Tlr9 (PMID 21108626)
- Tnfsf11 (PMID 20682337)
- Trpv1 (PMID 21712529)
- Tslp (PMID 35717073)
- Xbp1 (PMID 18483191)
- Zc3h12a (PMID 22196138)

The compound results in decreased expression of mRNA:
- Abcg1, Adam8, Adora3, Aff2, Ar, Atp2b2, Bmp6, Casp1, Casp2, Ccna1, Ccnb2, Ccne2, Ccnt1, Cd14, Cer1, Cfl1, Cks2, Clu, Cmklr1, Col6a1, Crhbp, Crp, Csf3, Ctcf, Dbp, Dgcr6, Dkk1, Dlg4, Dlk1, Dsg3, Ebf2, Elk3, Epha6, Fgf14, Fgf5, Fgf7, Fos, Foxj1, Gap43, Gdf9, Gli2, Gnao1, Gpi1, Grid1, Grpr, Gsr, Hap1, Hesx1, Hoxc8, Hsf2, Htr2b, Htt, Ifnb1, Igf2, Il7r, Irf1, Itga7, Jarid2, Kcnk2, Kcnq1, Lamc2, Lcat, Lep, Lif, Limk1, Mme, Mmp11, Mmp14, Mmp2, Mre11a, Msx2, Myf5, Neurod6, Nkx2-6, Oxtr, Pdgfrb, Pitx3, Pnmt, Por, Prrx2, Psen1, Psen2, Ptk6, Ptpn11, Rad23a, Rad52, Rag2, Rb1, Rela, Rps6ka1, Rras, Scn7a, Sema4d, Shh, Sox13, Src, Stat1, Tbp, Thra, Tll1, Tln1, Tsg101, Tub, Ube2b, Vat1, Vav1, Vipr2, Wsb1, Xrcc6 (PMID 12057914)
- Acaa1b, Acot1, Acss2, Amy1, Aqp8, Arl4a, Arl4d, Baat, Btg1, Btg2, Ca3, Ccn1, Ces1d, Ces1e, Ces1f, Chka, Cry1, Csad, Cyp2c55, Cyp39a1, Dpyd, Dusp1, Egr1, Ehhadh, Elovl3, Etnppl, Fasn, G6pc1, Gdf15, Gsta3, Gsta4, Gstm1, Gstm3, Gstm6, Hamp2, Ier2, Igfbp1, Igfbp2, Inmt, Insig2, Jun, Lipc, Nat8, Nat8f5, Nfil3, Nr4a1, Pdk4, Ppp1r3g, Prxl2a, Rdh11, Rgs16, Rnf125, Scd1, Serpine2, Srd5a1, Tlcd2, Tmem14a, Ugt2b1 (PMID 27339419)
- Abhd15, Aicda, Arl11, Asb10, Bcar3, Bhlhe41, Bmf, C5ar2, Cbx8, Cd200r1, Cd300lb, Cdk9, Ctdsp2, Cxcr4, Cxxc5, Cytip, Ddhd1, Dusp6, Gpr146, Gpr157, Gpr183, Hdac9, Irak1, Kbtbd11, Klhl6, Lbh, Lpar6, Mafb, Mertk, Rgs2, Rin2, Rtn4rl1, Rttn, Snx29, Thbd, Tifab, Tlr8, Chchd2l2, Zfp395 (PMID 25890327)
- Angptl4, Arhgap19, Arrdc3, B3gnt8, Cebpa, H1f3, H2ac20, Inka1, Kcnj2, Ldlrap1, Lfng, Lhfpl2, Lyl1, M1ap, Mettl17, Mtss1, Nfam1, Prkch, Rab3il1, Rab7b, Rhov, S1pr1, Sesn1, Srsf9, Tmem126b, Tmem86a, Tsfm, Txnip, Zfp472, Zfp53 (PMID 26582142)
- Abca1, Agpat2, Apoe, Dgat1, Fabp4, Gpam, Mogat1, Ncoa1, Ncoa2, Nr1h2, Nr1h3, Pck1, Pparg, Ppargc1a, Ppargc1b, Slc2a4, Srebf1, Thrb (PMID 16847310)
- Abcd2, Atp6v1h, Cox7b2, Gimap1, Ifngr1, Lrrn1, Ncapg, Nfatc1, Phka2, Prkg2, Psmb2, Ptbp2, Rasgrp3, Tnp1, Ube2d2a (PMID 22185406)
- Cd207, Cdh13, Cdh4, Chil4, Cpne5, Cyp2a5, Esr2, Grin2b, Nxf7, Pcdhac2 (PMID 30942577)
- Mir106a, Mir128-1, Mir15a, Mir17, Mir181a-1, Mir181d, Mir20a, Mir20b, Mir26b (PMID 22110677)
- Crebbp, Cxcl9, Gh, Mt1, Mt2, Ndufa3, Sod1 (PMID 15919760)
- Eefsec, Pstk, Selenbp1, Selenop, Sephs2, Sepsecs, Ttr (PMID 19136613)
- Cd55, Clec7a, Crtam, Ereg, Masp1, Myo1f (PMID 24056979)
- Acadm, Acox1, Cpt1b, Lpin1, Ppara (PMID 18940942)
- Alox5ap, Clec4a3, Lgals3bp, Ltc4s, S100a4 (PMID 21461237)
- Cd36, Lpl, Myh6, Myh7, Slc27a1 (PMID 21873422)
- Laptm5, Nrarp, Sbk1, Snrk, Tek (PMID 22687549)
- Me1, Rxra, Rxrb, Rxrg, Thrsp (PMID 12388159)
- Bcor, Il17rd, Ptpn3, Zfp128 (PMID 21212295)
- Creb1, Fshr, Inhbb, Shbg (PMID 26686910)
- Il1b, Myd88, Nfkb1, Tlr4 (PMID 25896969)
- Nr0b2, Nr1i2, Nr1i3, Slc10a1 (PMID 15312234)
- Apaf1, Cdk6, Itgb1 (PMID 33865415)
- Cyp1a1, Gsta1, Nqo1 (PMID 15627257)
- Hrh4, Thbs2, Tnfsf12 (PMID 15665042)
- Nfat5, Slc6a1, Slc6a11 (PMID 21219332)
- Abcb1a, Abcc2 (PMID 14709616)
- Abcc3, Slco1a1 (PMID 15313196)
- Arg1, Il10 (PMID 29191728)
- Casp8, Fadd (PMID 35833596)
- Cat, Sirt1 (PMID 36056792)
- Ccnd1, Fmo5 (PMID 23107598)
- Ces1g, Ces2c (PMID 21237253)
- Cpt1a, Mgl2 (PMID 24465016)
- Cyp4a10, Cyp4a14 (PMID 21689150)
- Gpx1, Sod2 (PMID 22040935)
- Runx2, Sp7 (PMID 39111524)
- Sftpb, Sftpc (PMID 21724861)
- Slc19a1, Slc46a1 (PMID 25673501)
- Slc2a2, Slco1b2 (PMID 30633930)
- Slc39a10, Slc39a6 (PMID 17126599)
- Abcb11 (PMID 15312235)
- Abcb4 (PMID 15778272)
- Abcg5 (PMID 15312237)
- Abl2 (PMID 22024136)
- Akt1 (PMID 37379125)
- Apom (PMID 18054359)
- Bap1 (PMID 37414201)
- Bcl6 (PMID 19675145)
- Bdnf (PMID 33038329)
- Ccr3 (PMID 23999131)
- Cd163 (PMID 38664950)
- Chil3 (PMID 38663798)
- Clec10a (PMID 17342418)
- Cnr2 (PMID 11448490)
- Crls1 (PMID 20652826)
- Cyp17a1 (PMID 8828518)
- Cyp3a11 (PMID 15312236)
- Fabp1 (PMID 15312238)
- Gas6 (PMID 21039473)
- Gdnf (PMID 24503145)
- Gpx2 (PMID 25843059)
- Hjv (PMID 17255318)
- Hspa12b (PMID 38901789)
- Il4 (PMID 21867779)
- Ldlr (PMID 18638454)
- Map1lc3b (PMID 35099110)
- Mir141 (PMID 34289745)
- Mir599 (PMID 30720180)
- Mir98 (PMID 34687491)
- Mmp9 (PMID 34978009)
- Mrc1 (PMID 24038091)
- Nfe2l2 (PMID 36807594)
- Pax5 (PMID 14600275)
- Plscr4 (PMID 17590392)
- Prmt2 (PMID 21957146)
- Ptgs1 (PMID 31121907)
- Ptgs2 (PMID 26571085)
- Scarb1 (PMID 22240665)
- Sdf4 (PMID 10823826)
- Slc40a1 (PMID 16565419)
- Tfrc (PMID 11054110)
- Tnfsf10 (PMID 23962744)

The compound results in increased expression of protein:
- Ccl5, Csf1, Csf3, Timp1, Tnfrsf1b (PMID 19133137)
- Crp, Mapk9, Mmp2, Tnfsf11 (PMID 37177863)
- Mapk1, Mapk3, Nfkb1, Rela (PMID 18205790)
- Acp5, Ctsk, Tnfrsf11a (PMID 30048646)
- Calca, Sst, Tac1 (PMID 17291600)
- Capn1, Capn2, Kcnj10 (PMID 34474083)
- Ccl3, Cxcl2, Il1b (PMID 11818323)
- Cs, Hk2, Pkm (PMID 36762617)
- Cxcl9, Fgf2, Il13 (PMID 27568862)
- Dusp1, Dusp4, Ptgs1 (PMID 16880258)
- Lpar1, Lpar2, Lpar3 (PMID 21821728)
- Lta, Ltb, Selp (PMID 21135813)
- Mlkl, Ripk1, Ripk3 (PMID 35833596)
- Slc30a1, Slc30a4, Slc30a6 (PMID 16892068)
- Abcc8, Nfatc1 (PMID 27246103)
- Adam17, Rhbdf2 (PMID 33298044)
- Bax, Bcl2 (PMID 21299906)
- Bnip3, Hif1a (PMID 21307008)
- Casp12, Hspa5 (PMID 28245985)
- Cat, Havcr1 (PMID 35098763)
- Ccl8, Il7 (PMID 34624356)
- Cd274, Pdcd1 (PMID 35438468)
- Cd40, Cd86 (PMID 15618177)
- Cd40lg, F3 (PMID 30537341)
- Cd83, H2 (PMID 33049506)
- Cdh12, Snai1 (PMID 22344225)
- Cebpb, Cebpg (PMID 17316017)
- Dapk1, Tnnt2 (PMID 34289745)
- Fga, Vwf (PMID 18938192)
- Il10, Il12b (PMID 10798593)
- Il2, Il5 (PMID 20851137)
- Il6, Tnf (PMID 10344227)
- Jun, Sdc1 (PMID 20348231)
- Lamp1, Lamp2 (PMID 23376802)
- Mapk14, Usp7 (PMID 39142713)
- Marco, Msr1 (PMID 10223745)
- Mst1r, Sod2 (PMID 20453108)
- Nlrp3, Pml (PMID 23430110)
- Nox1, Nox4 (PMID 24835767)
- Sftpb, Sftpc (PMID 21724861)
- Abcg2 (PMID 32916274)
- Ache (PMID 37815058)
- Acod1 (PMID 26358042)
- Ahr (PMID 26259605)
- Aif1 (PMID 24162184)
- Alox5 (PMID 19896470)
- Axl (PMID 39586379)
- Bcl2l1 (PMID 18789402)
- Birc2 (PMID 39855309)
- Brd2 (PMID 26349765)
- C3 (PMID 17916747)
- Casp1 (PMID 32687258)
- Ccl2 (PMID 17076685)
- Cd14 (PMID 22445859)
- Cd69 (PMID 20054000)
- Cd80 (PMID 19148301)
- Cnr2 (PMID 27329536)
- Csf2 (PMID 11752025)
- Cst3 (PMID 37436358)
- Cxcl1 (PMID 16508399)
- Cxcl10 (PMID 19627980)
- Cxcl15 (PMID 20384571)
- Cybb (PMID 15795323)
- Ddit3 (PMID 21355878)
- Egr1 (PMID 22046279)
- Eln (PMID 25106431)
- Fabp4 (PMID 15705927)
- Fos (PMID 21232528)
- Foxo1 (PMID 25171655)
- Gfap (PMID 26954031)
- Gpt (PMID 33038329)
- Gpx1 (PMID 21775527)
- Gsdmd (PMID 37379125)
- Gstp1 (PMID 16023107)
- H2-Ab1 (PMID 21945492)
- Hmgb1 (PMID 30261164)
- Hmox1 (PMID 20861358)
- Hspd1 (PMID 29441825)
- Icam1 (PMID 17973899)
- Id2 (PMID 21110107)
- Ifnb1 (PMID 15907790)
- Ifng (PMID 15003329)
- Igh (PMID 19447539)
- Ikbkb (PMID 18786831)
- Il12a (PMID 26784855)
- Il17a (PMID 28600744)
- Il18 (PMID 22147977)
- Il1a (PMID 1868253)
- Il4 (PMID 17400256)
- Itgal (PMID 10198263)
- Itgam (PMID 15328337)
- Itgax (PMID 21948866)
- Keap1 (PMID 38692452)
- Lcn2 (PMID 21943033)
- Lrrk2 (PMID 30720180)
- Mif (PMID 37477137)
- Mmp9 (PMID 22102721)
- Mpo (PMID 21963898)
- Myd88 (PMID 15593098)
- Mylk (PMID 19374788)
- Nfe2l2 (PMID 26505893)
- Nfkbia (PMID 21138578)
- Nos2 (PMID 10188978)
- Notch1 (PMID 18449946)
- Park7 (PMID 11811539)
- Pcna (PMID 23000425)
- Pfkfb3 (PMID 30776389)
- Plaa (PMID 11094054)
- Plscr1 (PMID 17590392)
- Prdm1 (PMID 19675145)
- Ptges (PMID 25451575)
- Ptgs2 (PMID 10718345)
- Pycard (PMID 29545090)
- Rack1 (PMID 38103880)
- Rora (PMID 28698385)
- Saa1 (PMID 15944321)
- Saa2 (PMID 21474830)
- Saa3 (PMID 21399660)
- Sele (PMID 19330446)
- Senp6 (PMID 26807181)
- Serpine1 (PMID 19367693)
- Sphk1 (PMID 36243145)
- Sqstm1 (PMID 34051206)
- Tgfb1 (PMID 25896969)
- Ticam1 (PMID 31350693)
- Tlr2 (PMID 10823826)
- Tlr4 (PMID 19433076)
- Tlr9 (PMID 30225615)
- Tnfaip3 (PMID 24453940)
- Tnfrsf1a (PMID 22025971)
- Tnfsf18 (PMID 21951872)
- Traf6 (PMID 22925919)
- Trp53 (PMID 23170834)
- Trpv1 (PMID 21712529)
- Tslp (PMID 35717073)
- Usp18 (PMID 33930521)
- Vcam1 (PMID 12892526)
- Vegfa (PMID 34978009)
- Wasf2 (PMID 32247534)
- Xbp1 (PMID 14600275)
- Zc3h12a (PMID 22196138)
- Zfp36 (PMID 18032482)

The compound results in decreased expression of protein:
- Rxra, Rxrb, Rxrg, Thra, Thrb (PMID 12388159)
- Foxa2, Hnf1a, Hnf4a, Rara (PMID 16002565)
- Abcg1, Scarb1 (PMID 22240665)
- Arc, Dlg4 (PMID 34474083)
- Arg1, Mrc1 (PMID 38664950)
- Bap1, Brca1 (PMID 37414201)
- Bcl2, Nos3 (PMID 23170834)
- Casp8, Fadd (PMID 35833596)
- Ccr6, Cxcr4 (PMID 15924226)
- Cdh5, Ctnnb1 (PMID 36243145)
- Cyp17a1, Star (PMID 8828518)
- Hmox1, Nfe2l2 (PMID 26363199)
- Ifng, Il2 (PMID 25896969)
- Nfkbia, Nfkbie (PMID 12185005)
- Sftpa1, Sftpd (PMID 21724861)
- Slc39a10, Slc39a6 (PMID 16892068)
- Apaf1 (PMID 33865415)
- Apoa1 (PMID 21474830)
- Apom (PMID 18054359)
- Bdnf (PMID 31139084)
- Becn1 (PMID 34051206)
- Cat (PMID 36807594)
- Cd200r1 (PMID 34952004)
- Dusp1 (PMID 29906494)
- Fos (PMID 30048646)
- Gdnf (PMID 24503145)
- Hif1a (PMID 38103880)
- Hspa5 (PMID 21355878)
- Il10 (PMID 29100208)
- Ldlr (PMID 18638454)
- Lpin1 (PMID 18940942)
- Mme (PMID 21114838)
- Nfkbib (PMID 12878042)
- Nos2 (PMID 16116226)
- Nr1h3 (PMID 21689150)
- Pax5 (PMID 18483191)
- Pparg (PMID 16847310)
- Prdm1 (PMID 33109608)
- Ptgs2 (PMID 26571085)
- Selenop (PMID 19136613)
- Sirt1 (PMID 22952890)
- Slc6a3 (PMID 32247534)
- Sod1 (PMID 39142713)
- Sod2 (PMID 39111524)
- Th (PMID 29338785)
- Tjp1 (PMID 22344225)
- Tlr4 (PMID 16651628)
- Tnf (PMID 19667931)
- Tnfrsf11b (PMID 25446332)
- Tnfrsf1b (PMID 37177863)

The compound results in increased phosphorylation of protein:
- Atf2, Src, Syk (PMID 23256447)
- Mapk11, Mapk12, Mapk13 (PMID 39855309)
- Chuk, Ikbkb (PMID 18789402)
- Eif2ak3, Eif2s1 (PMID 31654708)
- Eif4e, Mknk1 (PMID 16431125)
- Ikbke, Tbk1 (PMID 25780039)
- Irf3, Stat1 (PMID 18323514)
- Jak1, Jak2 (PMID 25576658)
- Mapk1, Mapk3 (PMID 11023991)
- Acaca (PMID 22025971)
- Akt1 (PMID 16724238)
- Braf (PMID 19540866)
- Creb1 (PMID 22952890)
- Dusp1 (PMID 17996413)
- Egfr (PMID 21874253)
- Eif2a (PMID 21355878)
- Eif2ak2 (PMID 27718290)
- Foxo3 (PMID 19293636)
- Grin2b (PMID 34474083)
- Il1b (PMID 37330271)
- Irak1 (PMID 22849695)
- Irak4 (PMID 25294874)
- Jun (PMID 15312234)
- Map2k4 (PMID 21548916)
- Map3k7 (PMID 32187984)
- Mapk10 (PMID 11543732)
- Mapk14 (PMID 10704466)
- Mapk8 (PMID 11123339)
- Mapk9 (PMID 14644621)
- Mtor (PMID 34978009)
- Nfkb1 (PMID 38056805)
- Nfkbia (PMID 15529353)
- Nlrp3 (PMID 37182445)
- Pdk1 (PMID 20467561)
- Pdpk1 (PMID 20054000)
- Ptk2 (PMID 21125213)
- Rela (PMID 15778123)
- Smad3 (PMID 21295571)
- Stat2 (PMID 28839360)
- Stat3 (PMID 21262334)
- Stat4 (PMID 38823456)
- Nr2c2 (PMID 21232528)

The compound results in increased activity of protein:
- Eif4e, Map2k3, Map2k6, Mknk1 (PMID 21291324)
- Casp1, Casp3 (PMID 12878042)
- Casp8, Casp9 (PMID 23170834)
- Cebpb, Rela (PMID 14670622)
- Cybb, Nox1 (PMID 19005069)
- Gnai2, Gnai3 (PMID 21255617)
- Jak2, Syk (PMID 24486434)
- Mapk1, Mapk3 (PMID 14530214)
- Rac1, Rac2 (PMID 21511011)
- Aco1 (PMID 11054110)
- Akt1 (PMID 17322126)
- Cat (PMID 23921197)
- Chuk (PMID 10820281)
- Creb1 (PMID 20512473)
- Glrx (PMID 20539014)
- Gpt (PMID 31499194)
- Hmox1 (PMID 24003391)
- Ikbkb (PMID 16765938)
- Irak1 (PMID 21276822)
- Irf3 (PMID 16678799)
- Jun (PMID 11543732)
- Map2k4 (PMID 20589745)
- Mapkapk2 (PMID 16431125)
- Mpo (PMID 11811539)
- Nfe2l2 (PMID 30114225)
- Nfkb1 (PMID 16473374)
- Nos2 (PMID 12628514)
- Nqo1 (PMID 25911668)
- Pla2g7 (PMID 10409262)
- Pparg (PMID 27329536)
- Ptges (PMID 22537108)
- Ptgs2 (PMID 20384571)
- Relb (PMID 21948866)
- Rhoa (PMID 35616142)
- Rps6ka1 (PMID 10998351)
- Stat1 (PMID 21158907)
- Stat3 (PMID 21586572)
- Tlr4 (PMID 12848851)

The compound results in increased secretion of protein:
- Ccl11, Csf3, Cxcl10, Cxcl5, Il12a, Il13, Il15, Il17a, Il3, Il4, Il5, Il9, Lif (PMID 32800949)
- Ccl12, Csf1r, Icam1, Il27 (PMID 22118570)
- Ca3, Hamp, Sod1 (PMID 24038040)
- Ccl3, Csf2, Ifng (PMID 19339665)
- Ccl2, Cxcl2 (PMID 15593098)
- Nos2, Ptgs2 (PMID 19902951)
- Adipoq (PMID 17641834)
- Ccl5 (PMID 24561310)
- Cxcl1 (PMID 22093924)
- Cxcl15 (PMID 29673161)
- Cxcl9 (PMID 16321413)
- Ifnb1 (PMID 30726814)
- Ifnl2 (PMID 37611859)
- Il10 (PMID 10903797)
- Il12b (PMID 10415056)
- Il1a (PMID 26582142)
- Il1b (PMID 10602080)
- Il2 (PMID 24189131)
- Il22 (PMID 35295139)
- Il23a (PMID 33049506)
- Il6 (PMID 10450786)
- Mmp2 (PMID 29743444)
- Mmp9 (PMID 21200322)
- Mpo (PMID 11907180)
- Tnf (PMID 10086329)
- Vegfa (PMID 34978009)

The compound affects the expression of mRNA:
- Ifi202b, Ifi203, Ifi204, Ifi205, Ifi47, Ifih1, Ifit1, Ifit2, Ifit3, Igtp, Iigp1, Irf4, Irf5, Irgm2, Tor1aip2 (PMID 24056979)
- Ager, Cat, Gclm, Socs1 (PMID 22169119)
- Avp, Crh, Nr3c1, Pomc (PMID 15667454)
- Dapk1, Dnmt3l, Mmp9, Nos2 (PMID 30942577)
- Cyp4f15, Cyp4f16 (PMID 11160642)
- Fshb, Lhb (PMID 22193751)
- Il1b, Il6 (PMID 38719169)
- Abcb1b (PMID 15778272)
- Cav1 (PMID 10948129)
- Ifng (PMID 21113080)
- Il10 (PMID 21867779)
- Plscr2 (PMID 17590392)
- Tnf (PMID 8560494)

The compound affects the expression of protein:
- Abcb11, Abcb1a, Abcb1b, Abcb4 (PMID 15778272)
- Cd40, Cd80, Cd86 (PMID 24561310)
- Bax, Bcl2 (PMID 30261164)
- Bcl6 (PMID 20348231)
- Cav1 (PMID 10948129)
- Cdkn1b (PMID 12883080)
- Fth1 (PMID 16777245)
- Hmox1 (PMID 23000425)
- Ifng (PMID 21113080)
- Il18 (PMID 21055422)
- Il4ra (PMID 22024136)
- Nos2 (PMID 38719169)
- Sphk1 (PMID 36243145)

The compound results in decreased methylation of gene:
- Anxa4, Ap2a1, Cldn18, Clic6, Clstn2, Ddx54, E2f8, Krr1, Lima1, Myof, Ntrk2, Pdzd2, Pgm2, Prickle2, Six3, Th, Ubac2, Wscd1, Zmynd8 (PMID 21212295)

The compound affects the localization of protein:
- Fos, Fosl1, Jun (PMID 23256447)
- Hsp90b1, Hspa5, Pdia2 (PMID 17475668)
- Egr1 (PMID 25451575)
- Map1lc3b (PMID 35099110)
- Myd88 (PMID 37182445)
- Nfat5 (PMID 23867654)
- Nfatc1 (PMID 27246103)
- Nfe2l2 (PMID 38692452)
- Nfkb1 (PMID 15907790)
- Nfkbia (PMID 23246826)
- Park7 (PMID 19063952)
- Rela (PMID 11099482)
- Rxra (PMID 17107731)
- Srebf1 (PMID 21689150)
- Tnf (PMID 20030669)

The compound results in decreased activity of protein:
- Rxra, Rxrb, Thra, Thrb (PMID 12388159)
- Abcb1a, Abcc2 (PMID 14709616)
- Gpx1, Sod1 (PMID 35099110)
- Acox1 (PMID 36671029)
- Cat (PMID 26363199)
- Ireb2 (PMID 11054110)
- Nr1i3 (PMID 30203046)
- Proc (PMID 18938192)
- Sirt1 (PMID 19279313)
- Stat5b (PMID 30114225)

The compound results in increased methylation of gene:
- Anapc7, Bank1, Bcor, Krr1, Lrrc56, Qsox1, Rassf7, Six3, Tex264, Tha1, Wscd1, Zfp128, Zscan22 (PMID 21212295)

The compound results in increased expression of:
- Ccl2, Ptgs2 (PMID 12963494)
- Il1b, Il6 (PMID 19689081)
- Adam17 (PMID 21874253)
- Aif1 (PMID 21245015)
- Cxcl10 (PMID 39586379)
- Mpo (PMID 21957146)
- Myd88 (PMID 24177262)
- Nos2 (PMID 21356098)
- Tnf (PMID 16137700)

The compound results in increased expression of protein modified form:
- Bid, Casp3, Parp1, Rela (PMID 23170834)
- Mapk1, Mapk3, Mapk8, Mapk9 (PMID 15832817)
- Jun (PMID 25913072)
- Nfkbia (PMID 18205790)

The compound results in increased cleavage of protein:
- Casp1 (PMID 26086368)
- Casp3 (PMID 24561306)
- Casp8 (PMID 30776389)
- Casp9 (PMID 38692452)
- Gsdmd (PMID 38969277)
- Il1a (PMID 1868253)
- Il1b (PMID 27751938)

The compound affects the secretion of protein:
- Ccl2, Il1a, Il1b, Il6 (PMID 30301768)
- Fshb, Lhb (PMID 22193751)
- Tnf (PMID 38719169)

The compound results in increased degradation of protein:
- Ikbkb (PMID 17541474)
- Irak1 (PMID 15933225)
- Irak4 (PMID 22849695)
- Nfkbia (PMID 10755711)
- Nfkbib (PMID 10820281)
- Nfkbie (PMID 17855110)

The compound results in increased localization of protein:
- Cd14, Tlr4 (PMID 21276822)
- Nfkb1, Rela (PMID 11543732)
- Pml (PMID 23430110)

The compound results in decreased phosphorylation of protein:
- Prkaa1, Stk11 (PMID 24465016)
- Akt1 (PMID 37815058)
- Gsk3b (PMID 34874107)

The compound results in decreased expression of:
- Cyp1a1, Gsta1, Nqo1 (PMID 15627257)

The compound affects the activity of protein:
- Gsr (PMID 37177863)
- Gusb (PMID 26438400)
- Mme (PMID 21114838)

The compound results in decreased expression of mRNA alternative form:
- P2rx7 (PMID 26068648)
- Pax5 (PMID 18483191)
- Thra (PMID 17641275)

The compound analog results in increased expression of mRNA:
- Il10, Tnf (PMID 22039958)

The compound results in increased metabolism of protein:
- Il1b (PMID 29191728)
- Snca (PMID 21245015)

The compound results in decreased localization of protein:
- Pparg (PMID 39855309)
- Rxra (PMID 15312234)

The compound results in increased expression of protein alternative form:
- Cdkn1b (PMID 12883080)

The compound results in decreased susceptibility to protein:
- Csf2 (PMID 8193360)

The compound results in decreased expression of protein modified form:
- Gsk3b (PMID 23170834)

The compound results in decreased secretion of protein:
- Il10 (PMID 33298044)

The compound results in decreased metabolism of protein:
- Mst1 (PMID 20453108)

The compound affects the localization of protein modified form:
- Rela (PMID 21925249)

The compound affects the phosphorylation of protein:
- Rela (PMID 38719169)

The compound results in increased acetylation of protein:
- Rela (PMID 25778533)

The compound results in increased secretion of:
- Tgfa (PMID 15987631)

The compound results in decreased expression of protein alternative form:
- Thra (PMID 17641275)

The compound binds to protein:
- Tlr4 (PMID 16678799)

The compound results in increased secretion of mRNA:
- Tnf (PMID 22081859)

The compound results in increased splicing of mRNA:
- Xbp1 (PMID 18483191)

Interactions in context:
- the compound inhibits the reaction [T0901317 results in increased expression of ABCA1 mRNA] (PMID 22240665)
- obeticholic acid inhibits the reaction [[triptolide co-treated with the compound] results in decreased expression of ABCB11 protein] (PMID 36328986)
- [triptolide co-treated with the compound] results in decreased expression of ABCB11 protein (PMID 36328986)
- the compound affects the reaction [ABCB1A protein results in increased secretion of Doxorubicin] (PMID 15778272)
- the compound affects the reaction [ABCB1B protein results in increased secretion of Doxorubicin] (PMID 15778272)
- Dexamethasone inhibits the reaction [the compound results in increased expression of ABCC1 mRNA] (PMID 22185406)
- the compound results in increased expression of and results in increased activity of ABCC1 protein (PMID 19894120)
- Quercetin inhibits the reaction [the compound results in increased expression of ABCC1 mRNA] (PMID 22185406)
- tocotrienol, delta inhibits the reaction [the compound results in increased expression of ABCC1 mRNA] (PMID 22185406)
- [triptolide co-treated with the compound co-treated with obeticholic acid] results in increased expression of ABCC2 mRNA (PMID 36328986)
- [triptolide co-treated with the compound] results in decreased expression of ABCC2 mRNA (PMID 36328986)
- [triptolide co-treated with the compound] results in decreased expression of ABCC2 protein (PMID 36328986)
- ABCC8 protein affects the reaction [the compound results in increased expression of FTH1 mRNA] (PMID 27246103)
- ABCC8 protein affects the reaction [the compound results in increased expression of NFATC1 protein] (PMID 27246103)
- ABCC8 protein affects the reaction [the compound results in increased expression of NOS2 mRNA] (PMID 27246103)
- ABCC8 protein affects the reaction [the compound results in increased expression of NOS2 protein] (PMID 27246103)
- the compound promotes the reaction [ABCC8 protein binds to TRPM4 protein] (PMID 27246103)
- Dexamethasone inhibits the reaction [the compound results in decreased expression of ABCD2 mRNA] (PMID 22185406)
- Quercetin affects the reaction [the compound results in decreased expression of ABCD2 mRNA] (PMID 22185406)
- spinasterol inhibits the reaction [the compound results in decreased expression of ABCD2 mRNA] (PMID 36671029)
- stigmast-7-enol inhibits the reaction [the compound results in decreased expression of ABCD2 mRNA] (PMID 36671029)
- the compound inhibits the reaction [Rosiglitazone results in increased expression of ABCG1 mRNA] (PMID 22240665)
- the compound inhibits the reaction [Rosiglitazone results in increased expression of ABCG1 protein] (PMID 22240665)
- the compound inhibits the reaction [T0901317 results in increased expression of ABCG1 mRNA] (PMID 22240665)
- the compound affects the reaction [IL4 protein results in increased expression of ABL2 mRNA] (PMID 22024136)
- [the compound co-treated with IL4] results in increased expression of ABL2 mRNA (PMID 22024136)

Compound: Lipopolysaccharides (MeSH D008070)
